Pathway figure: Image of the MAPK signaling pathway painted by KPP according to the imported list of genes differentially expressed in the prostatic carcinoma as compared to normal prostate
Paper: KPP: KEGG Pathway Painter. Ganiraju Manyam, et al. BMC Syst Biol. 2015;9(Suppl 2):S3-S3. PMC4407080, F1
Text mining of the figure suggests these Homo sapiens genes: GRB2, MOK, EED, 100187907, MAX, CD14, TAB2

Caption: Image of the MAPK signaling pathway painted by KPP according to the imported list of genes differentially expressed in the prostatic carcinoma as compared to normal prostate. Red and blue boxes represent up- and down- regulated genes, respectively. The genes in green background represent the species specific genes (Homo sapiens, in this case).
